Organism: Homo sapiens
Source: CellChatDB, pathway

Members (9):
1. LRFN4, LRFN5, LRRC4B, LRRC4C, LRRTM4, NTRK3, PTPRD, PTPRF, PTPRS

Category: PTPR